The role of ACSS3 as a prognosis biosignature of GCa
Mitochondrial Acetyl‐CoA Synthetase 3 is Biosignature of Gastric Cancer Progression. Wei‐Chun Chang, et al. Cancer Med. 2018 Apr;7(4):1240-1252. PMC5911630, F7

The role of ACSS3 as a prognosis biosignature of GCa. The mitochondrial‐derived acetyl‐CoA (contributed by ACSS3) and intermediates of the lower‐mevalonate pathway enzymes are biosignatures of GCa prognosis (blue). Among them, ACSS3 is a GCa progression confounder. On the other hand, LDLR and related cholesterol bioflux are also key events responsible for GCa progression, by which steroidogenesis occurs .

Text mining of the figure suggests these Homo sapiens genes: CS, ACSS3, MVK, SC5D, LDLR, GCA
